Organism: Saccharomyces cerevisiae S288C
Source: YHTP2008, clusters from affinity purification and mass spectrometry

Subunits:
- MGM1
- YRA1

Related known complex: Mgm1p-Ugo1p-Fzo1p complex; TREX complex

Complex: High-throughput cluster 359